Proposed model of caspase-dependent suppression of type I IFN responses during KSHV reactivation
Caspase-Dependent Suppression of Type I Interferon Signaling Promotes Kaposi's Sarcoma-Associated Herpesvirus Lytic Replication. Tate Tabtieng, et al. J Virol. 2018 May 15;92(10):e00078-18. PMC5923081, F8

Proposed model of caspase-dependent suppression of type I IFN responses during KSHV reactivation. KSHV lytic reactivation triggers both the pathogen-sensing pathway and the activation of caspases. (Left) The presence of active caspases causes attenuation of IFN-β induction, while apoptosis is blocked by KSHV downstream of caspase activation. (Right) In the absence of caspase activity, IFN-β is induced, which reduces KSHV lytic reactivation.

Text mining of the figure suggests these Homo sapiens genes: CASP1, CASP2, CASP4, CASP5, CASP6, CASP8, CASP9, CASP10, CASP12, CASP14, CASP3, CASP7, IKBKE, TBK1, IRF3, IFNB1
